Enzyme: guaia-4,6-diene synthase
EC 4.2.3.179
Class: Lyases > Carbon-oxygen lyases > Acting on phosphates
Systematic name: (2E,6E)-farnesyl-diphosphate diphosphate-lyase (cyclizing, guaia-4,6-diene-forming)
Also called: XsTPS2

Reaction:
- (2E,6E)-farnesyl diphosphate = guaia-4,6-diene + diphosphate

Reactions in KEGG:
- trans,trans-Farnesyl diphosphate <=> Guaia-4,6-diene + Diphosphate (R11844)

Substrates:
- (2E,6E)-farnesyl diphosphate

Products:
- guaia-4,6-diene; diphosphate

Comment:
- Isolated from the plant Xanthium strumarium (rough cocklebur).

History:
- EC 4.2.3.179 created 2017

References:
- Li Y et al. Identification and Functional Characterization of Sesquiterpene Synthases from Xanthium strumarium. Plant Cell Physiol 57:630-41 (2016) PMID:26858282
